ADP-D-ribose(2-) (Homo sapiens): relations recorded in Recon X
The pairs below are inferred automatically from reactions and complexes. Any citations are for those, not for the pair itself.

ADP-D-ribose(2-) is produced from NAD(1-) [PMID 8382685, 8394137, 8527488, 10331643, 11866528, 16690024 and 2 more]; water [PMID 8382685, 8394137, 8527488, 10331643, 11866528, 16690024 and 2 more].
ADP-D-ribose(2-) is used to produce adenosine 5'-monophosphate [PMID 10567213, 10722730, 12427752, 12717453, 12948489, 15347676]; alpha-D-ribofuranose 5-phosphate [PMID 10567213, 10722730, 12427752, 12717453, 12948489, 15347676].